Dyskinesias, Paroxysmal
Organism: Homo sapiens
Source: DisGeNet, disease

Members (2):
1. CACNA2D2, NKX2-1